Biosynthesis of O-antigen in Cronobacter sakazakii

Organism: Cronobacter sakazakii (NCBI taxon 28141)
Biosynthetic class: saccharide
Locus: EU076545.1
Annotation: completeness unknown, quality questionable.

Compounds
- O-antigen

Genes, in cluster order
- galF (ABX51871.1): UDP-glucose pyrophosphorylase. predicted role: biosynthetic, additional; domains NTP_transf_3
- rmlB (ABX51872.1): dTDP-D-glucose-4,6-dehydratase. predicted role: biosynthetic, additional; domain order NAD_binding_4
- rmlA (ABX51873.1): glucose-1-phosphate thymidylyltransferase. predicted role: biosynthetic, additional; domains NTP_transf_3
- fdtA (ABX51874.1): dTDP-6-deoxy-3,4-keto-hexulose isomerase
- fdtC (ABX51875.1): acetyltransferase
- wehA (ABX51876.1): hypothetical protein
- fdtB (ABX51877.1): aminotransferase. predicted role: biosynthetic, additional; domain order Aminotran_5
- wzx (ABX51878.1): O-antigen flippase. predicted role: biosynthetic, additional; domains Polysacc_synt
- wehB (ABX51879.1): glycosyl transferase. predicted role: biosynthetic, additional; domains Glycos_transf_2
- wzy (ABX51880.1): O-antigen polymerase
- wehC (ABX51881.1): glycosyl transferase
- wehD (ABX51882.1): glycosyl transferase. predicted role: biosynthetic, additional; domains Glycos_transf_2
- gnd (ABX51883.1): 6-phosphogluconate dehydrogenase. predicted role: biosynthetic, additional

References: PMID 18441119